Organism: Homo sapiens
Source: UniProt tissue, tissue

Members (9):
1. AP5M1, AURKC, BNC2, IBTK, MPIG6B, NLRX1, SYNE1, TAX1BP3, TSTD1

Category: HeLa